GAD1
Type: protein
Organism: Homo sapiens
Identifier: Q99259
Protein name: Glutamate decarboxylase 1

Curated causal relations that act on it:
1. PKA (protein family: PRKACA, PRKACG, PRKACB) down-regulates the activity of GAD1 by phosphorylation at Thr91 (RDARFRRtETDFSNL).
  Evidence (PMID 15147202; Homo sapiens, brain): Here, we report the effect of phosphorylation on the two well-defined GAD isoforms, namely, GAD65 and GAD67, using highly purified preparations of recombinant human brain GAD65 and GAD67. GAD65 was activated by phosphorylation, while GAD67 was inhibited by phosphorylation.We further demonstrate that protein kinase A (PKA) and protein kinase C isoform epsilon are the protein kinases responsible for phosphorylation and regulation of GAD67 and GAD65, respectively. We have identified one specific phosphorylation site, threonine 91 (T91), in hGAD67 that can be phosphorylated by PKA using MALDI-TOF.
2. PRKCE (Protein kinase C epsilon type) down-regulates the activity of GAD1 by phosphorylation at Thr91 (RDARFRRtETDFSNL).
  Evidence (PMID 15147202; in vitro): We have identified one specific phosphorylation site, threonine 91 (T91), in hGAD67 that can be phosphorylated by PKA using MALDI-TOF. Site-directed mutation of T91 to alanine abolished PKA-mediated phosphorylation and inhibition of GAD activity.
3. DNMT1 (DNA (cytosine-5)-methyltransferase 1) represses the expression of GAD1 by transcriptional regulation (indirect).
  Evidence (PMID 19029285; Homo sapiens): induction of the reelin and GAD67 mRNAs is accompanied by the dissociation of repressor complexes containing all three DNMTs, MeCP2, and HDAC1 from the corresponding promoters and by increased local histone acetylation.
4. HDAC1 (Histone deacetylase 1) represses the expression of GAD1 by transcriptional regulation (indirect).
  Evidence (PMID 19029285; Homo sapiens): induction of the reelin and GAD67 mRNAs is accompanied by the dissociation of repressor complexes containing all three DNMTs, MeCP2, and HDAC1 from the corresponding promoters and by increased local histone acetylation.
5. MECP2 (Methyl-CpG-binding protein 2) represses the expression of GAD1 by transcriptional regulation (indirect).
  Evidence (PMID 19029285; Homo sapiens): induction of the reelin and GAD67 mRNAs is accompanied by the dissociation of repressor complexes containing all three DNMTs, MeCP2, and HDAC1 from the corresponding promoters and by increased local histone acetylation.